Left side:
- a neolactoside VI(3)-alpha-NeuGc-nLc6Cer(d18:1(4E)) [α-N-glycoloylneuraminosyl-(2→3)-β-D-galactosyl-(1→4)-N-acetyl-β-D-glucosaminyl-(1→3)-β-D-galactosyl-(1→4)-N-acetyl-β-D-glucosaminyl-(1→3)-β-D-galactosyl-(1→4)-β-D-glucosyl-(1↔1')-ceramide(d18:1(4E))(1−)]: CHEBI:144606; formula C70H118N4O42R, charge -1; SMILES *C(=O)N[C@@H](CO[C@@H]1O[C@H](CO)[C@@H](O[C@@H]2O[C@H](CO)[C@H](O)[C@H](O[C@@H]3O[C@H](CO)[C@@H](O[C@@H]4O[C@H](CO)[C@H](O)[C@H](O[C@@H]5O[C@H](CO)[C@@H](O[C@@H]6O[C@H](CO)[C@H](O)[C@H](O[C@]7(C(=O)[O-])C[C@H](O)[C@@H](NC(=O)CO)[C@H]([C@H](O)[C@H](O)CO)O7)[C@H]6O)[C@H](O)[C@H]5NC(C)=O)[C@H]4O)[C@H](O)[C@H]3NC(C)=O)[C@H]2O)[C@H](O)[C@H]1O)[C@H](O)/C=C/CCCCCCCCCCCCC
- GDP-beta-L-fucose [GDP-β-L-fucose(2−)]: CHEBI:57273; formula C16H23N5O15P2, charge -2; SMILES C[C@@H]1O[C@H](OP(=O)([O-])OP(=O)([O-])OC[C@H]2O[C@@H](n3cnc4c(=O)[nH]c(N)nc43)[C@H](O)[C@@H]2O)[C@@H](O)[C@H](O)[C@@H]1O
Right side:
- a neolactoside VI(3)-alpha-NeuGc,III(3)-alpha-Fuc-nLc6Cer(d18:1(4E)) [α-N-glycoloylneuraminosyl-(2→3)-β-D-galactosyl-(1→4)-N-acetyl-β-D-glucosaminyl-(1→3)-β-D-galactosyl-(1→4)-[α-L-fucosyl-(1→3)]-N-acetyl-β-D-glucosaminyl-(1→3)-β-D-galactosyl-(1→4)-β-D-glucosyl-(1↔1')-ceramide(d18:1(4E))(1−)]: CHEBI:144898; formula C76H128N4O46R, charge -1; SMILES *C(=O)N[C@@H](CO[C@@H]1O[C@H](CO)[C@@H](O[C@@H]2O[C@H](CO)[C@H](O)[C@H](O[C@@H]3O[C@H](CO)[C@@H](O[C@@H]4O[C@H](CO)[C@H](O)[C@H](O[C@@H]5O[C@H](CO)[C@@H](O[C@@H]6O[C@H](CO)[C@H](O)[C@H](O[C@]7(C(=O)[O-])C[C@H](O)[C@@H](NC(=O)CO)[C@H]([C@H](O)[C@H](O)CO)O7)[C@H]6O)[C@H](O)[C@H]5NC(C)=O)[C@H]4O)[C@H](O[C@@H]4O[C@@H](C)[C@@H](O)[C@@H](O)[C@@H]4O)[C@H]3NC(C)=O)[C@H]2O)[C@H](O)[C@H]1O)[C@H](O)/C=C/CCCCCCCCCCCCC
- GDP [GDP(3−)]: CHEBI:58189; formula C10H12N5O11P2, charge -3; SMILES Nc1nc2c(ncn2[C@@H]2O[C@H](COP(=O)([O-])OP(=O)([O-])[O-])[C@@H](O)[C@H]2O)c(=O)[nH]1
- H(+) [hydron]: CHEBI:15378; formula H, charge 1; SMILES [H+]
Reaction SMILES (left to right): *C(=O)N[C@@H](CO[C@@H]1O[C@H](CO)[C@@H](O[C@@H]2O[C@H](CO)[C@H](O)[C@H](O[C@@H]3O[C@H](CO)[C@@H](O[C@@H]4O[C@H](CO)[C@H](O)[C@H](O[C@@H]5O[C@H](CO)[C@@H](O[C@@H]6O[C@H](CO)[C@H](O)[C@H](O[C@]7(C(=O)[O-])C[C@H](O)[C@@H](NC(=O)CO)[C@]([H])([C@H](O)[C@H](O)CO)O7)[C@H]6O)[C@H](O)[C@H]5NC(C)=O)[C@H]4O)[C@H](O)[C@H]3NC(C)=O)[C@H]2O)[C@H](O)[C@H]1O)[C@H](O)/C=C/CCCCCCCCCCCCC.C[C@@H]1O[C@H](OP(=O)([O-])OP(=O)([O-])OC[C@H]2O[C@@H](N3/C=N\C4=C3N=C(N)NC4=O)[C@H](O)[C@@H]2O)[C@@H](O)[C@H](O)[C@@H]1O>>*C(=O)N[C@@H](CO[C@@H]1O[C@H](CO)[C@@H](O[C@@H]2O[C@H](CO)[C@H](O)[C@H](O[C@@H]3O[C@H](CO)[C@@H](O[C@@H]4O[C@H](CO)[C@H](O)[C@H](O[C@@H]5O[C@H](CO)[C@@H](O[C@@H]6O[C@H](CO)[C@H](O)[C@H](O[C@]7(C(=O)[O-])C[C@H](O)[C@@H](NC(=O)CO)[C@]([H])([C@H](O)[C@H](O)CO)O7)[C@H]6O)[C@H](O)[C@H]5NC(C)=O)[C@H]4O)[C@H](O[C@@H]4O[C@@H](C)[C@@H](O)[C@@H](O)[C@@H]4O)[C@H]3NC(C)=O)[C@H]2O)[C@H](O)[C@H]1O)[C@H](O)/C=C/CCCCCCCCCCCCC.NC1=NC2=C(N=CN2[C@@H]2O[C@H](COP(=O)([O-])OP(=O)([O-])[O-])[C@@H](O)[C@H]2O)C(=O)N1.[H+]
Status: preliminary, chemically balanced.

These participants make up RHEA:83475: a neolactoside VI(3)-alpha-NeuGc-nLc6Cer(d18:1(4E)) + GDP-beta-L-fucose = a neolactoside VI(3)-alpha-NeuGc,III(3)-alpha-Fuc-nLc6Cer(d18:1(4E)) + GDP + H(+)
Comment: Inferred from experimental evidence in RHEA:48388
Specific form of: alpha-N-glycoloylneuraminosyl-(2->3)-beta-D-galactosyl-(1->4)-N-acetyl-beta-D-glucosaminyl-(1->3)-beta-D-galactosyl-(1->4)-N-acetyl-beta-D-glucosaminyl-(1->3)-beta-D-galactosyl-(1->4)-beta-D-glucosyl-(1<->1')-ceramide + GDP-beta-L-fucose = alpha-N-glycoloylneuraminosyl-(2->3)-beta-D-galactosyl-(1->4)-N-acetyl-beta-D-glucosaminyl-(1->3)-beta-D-galactosyl-(1->4)-[alpha-L-fucosyl-(1->3)]-N-acetyl-beta-D-glucosaminyl-(1->3)-beta-D-galactosyl-(1->4)-beta-D-glucosyl-(1<->1')-ceramide + GDP + H(+) (RHEA:48388)
